Organism: Rhodospirillum centenum SW
Source: RegPrecise 3
Regulator type: Transcription factor
Regulation mode: repressor (activator)
Size: 3 genes in 1 operons
Method: comparative genomics reconstruction; positions are relative to the first gene's start codon

Regulated operons:
- modA-modB-modC. Site: GATGTATTCTCATGGATACATC at -41 (score 5.5). Genes: modA (RC1_2219): Molybdate ABC transporter, substrate-binding protein; modB (RC1_2218): Molybdate ABC transporter, permease protein; modC (RC1_2216): Molybdate ABC transporter, ATP-binding protein.

Regulon: ModE2 regulon
Biological process: Molybdenum homeostasis
Effector: Molybdate
Regulator family: ModE
Regulator locus tag: RC1_2217
Regulog: ModE2 - Rhodospirillales
